CTP synthase 2 (gene CTPS2, UniProt Q1RMS2, BMDBP01151)

Organism: Bos taurus
Type: enzyme
EC: 6.3.4.2
General function: Nucleotide transport and metabolism
Specific function: Catalyzes the ATP-dependent amination of UTP to CTP with either L-glutamine or ammonia as the source of nitrogen. Constitutes the rate-limiting enzyme in the synthesis of cytosine nucleotides (By similarity).

Pathways:
CTP biosynthesis via de novo pathway; CTP from UDP: step 2/2; Pyrimidine Metabolism (SMP0087247)

Associated metabolites:
ADP